Data on one enzyme class from the literature (BRENDA)

Balibar, C.J.; Walsh, C.T. In vitro biosynthesis of violacein from L-tryptophan by the enzymes VioA-E from Chromobacterium violaceum (2006), Biochemistry, 45, 15444-15457.
Organisms: Chromobacterium violaceum, Chromobacterium violaceum DSM 30191
Substrates and products: prodeoxyviolacein + NAD(P)H + O2 -> deoxyviolacein + NAD(P)+ + H2O [Chromobacterium violaceum, Chromobacterium violaceum DSM 30191]; proviolacein + NAD(P)H + O2 -> violacein + NAD(P)+ + H2O (VioC is able to hydroxylate proviolacein) [Chromobacterium violaceum, Chromobacterium violaceum DSM 30191]
Cofactors: FAD [Chromobacterium violaceum]; NADH [Chromobacterium violaceum]; NADPH [Chromobacterium violaceum]
Function: physiological function (flavin-dependent oxygenases, VioC and VioD, act sequentially in biosynthesis of violacein. VioD hydroxylates one indole ring at the 5-position to yield proviolacein, and VioC then acts on the other indole ring at the 2-position to create the oxindole and complete violacein formation. Deletion of both VioC and VioD leads to formation of a green pigment, deoxychromoviridans, in Top10 cells. When this same construct is transformed into BL21 cells, purple pigment is produced, containing deoxychromoviridans, prodeoxyviolacein, and various other two- and four-electron oxidized versions of prodeoxyviolacein) [Chromobacterium violaceum]
Subunits: x * 48000, SDS-PAGE [Chromobacterium violaceum]
Molecular weight: 48000 Da (x * 48000, SDS-PAGE) [Chromobacterium violaceum]
Cloning: expression in Escherichia coli [Chromobacterium violaceum]

Shinoda, K.; Hasegawa, T.; Sato, H.; Shinozaki, M.; Kuramoto, H.; Takamiya, Y.; Sato, T.; Nikaidou, N.; Watanabe, T.; Hoshino, T. Biosynthesis of violacein: a genuine intermediate, protoviolaceinic acid, produced by VioABDE, and insight into VioC function (2007), Chem. Commun. (Camb.), 40, 4140-4142.
Organisms: Chromobacterium violaceum, Chromobacterium violaceum DSM 30191
Natural substrates and products: VioC is responsible for the final biosynthetic step and works to oxygenate at the 2-position of the right side indole ring [Chromobacterium violaceum, Chromobacterium violaceum DSM 30191]; protodeoxyviolaceinate + NADPH + O2 -> deoxyviolaceinate + NADP+ + H2O [Chromobacterium violaceum, Chromobacterium violaceum DSM 30191]; protoviolaceinate + NADPH + O2 -> violaceinate + NADP+ + H2O [Chromobacterium violaceum, Chromobacterium violaceum DSM 30191]
Cofactors: FAD [Chromobacterium violaceum]

Enzyme: EC 1.14.13.224: violacein synthase.
Synonyms: VioC
BRENDA pathways: violacein biosynthesis
MetaCyc pathways: violacein biosynthesis
Balibar 2006, Protein: vioC (Q9S3U9) [Chromobacterium violaceum, Chromobacterium violaceum DSM 30191]
Balibar 2006, Names used: VioC [Chromobacterium violaceum]
Shinoda 2007, Protein: vioC (Q9S3U9) [Chromobacterium violaceum, Chromobacterium violaceum DSM 30191]